cadherin 16, KSP-cadherin
KEGG ortholog K06810
Symbol: CDH16

Pathways:
- Cadherin signaling (map04519)

Functional classification:
- KEGG Orthology (KO) > Brite Hierarchies > Protein families: signaling and cellular processes > Cell adhesion molecules
- Cell adhesion molecules > Cadherins > Major cadherins

Genes in model organisms:
- Homo sapiens (human): CDH16
- Mus musculus (house mouse): Cdh16
- Rattus norvegicus (rat): Cdh16
- Danio rerio (zebrafish): cdh16

References:
- Thomson RB et al. cDNA cloning and chromosomal localization of the human and mouse isoforms of Ksp-cadherin. Genomics 51:445-51 (1998) PMID:9721215
- Potter E et al. The cadherin-catenin system: implications for growth and differentiation of endocrine tissues. Endocr Rev 20:207-39 (1999) doi:10.1210/edrv.20.2.0362
